MNXR155841: D lysine transport via diffusion extracellular to periplasm

Reaction: D-Lysine (MNXM1104802) [side 1] = D-Lysine (MNXM1104802) [side 2]
Mass and charge balanced. Transport between compartments.
Compounds:
- D-Lysine (MNXM1104802; biggM:lys__D)

The same reaction in each source database:
- BiGG DLYStex (D lysine transport via diffusion extracellular to periplasm): D-Lysine [periplasm] = D-Lysine [extracellular]
- BiGG EX_lys__D_e (D Lysine exchange): D-Lysine [model boundary] = D-Lysine [extracellular]
